# SETDB1-containing HMTase complex

Organism: Homo sapiens
Source: CORUM
Purification: anti bait coimmunoprecipitation; molecular sieving; ion exchange chromatography
Reference: PMID 14536086

ATF7IP stimulates the HMTase activity of ESET (SETDB1) through facilitating the ESET-dependent conversion of dimethyl H3-K9 to the trimethyl state.

Subunits (2):
- SETDB1 (SET domain bifurcated histone lysine methyltransferase 1): Histone-lysine N-methyltransferase SETDB1
- ATF7IP (activating transcription factor 7 interacting protein): Activating transcription factor 7-interacting protein 1

Synonyms: ESET-SETDB1 complex
Functions: nucleus; DNA topological change; protein methylation; RNA biosynthetic process; negative regulation of DNA-templated transcription; chromosome organization
